EC 2.6.1.42: branched-chain-amino-acid transaminase (BRENDA) (part 2 of 12)
Reaction: L-leucine + 2-oxoglutarate = 4-methyl-2-oxopentanoate + L-glutamate
kcat in Homo sapiens: 443 s-1 for L-valine (mutant enzyme C221S, in 25 mM potassium phosphate buffer at pH 7.8, at 37°C) [Conway 2008]; 503 s-1 for L-isoleucine (mutant enzyme C221S, in 25 mM potassium phosphate buffer at pH 7.8, at 37°C) [Conway 2008]; 517 s-1 for L-glutamate (mutant enzyme C242S, in 25 mM potassium phosphate buffer at pH 7.8, at 37°C) [Conway 2008]; 529 s-1 for L-isoleucine (mutant enzyme C338S, in 25 mM potassium phosphate buffer at pH 7.8, at 37°C) [Conway 2008]; 597 s-1 for L-valine (mutant enzyme C338S, in 25 mM potassium phosphate buffer at pH 7.8, at 37°C) [Conway 2008]; 651 s-1 for L-leucine (mutant enzyme C242S, in 25 mM potassium phosphate buffer at pH 7.8, at 37°C) [Conway 2008]; 688 s-1 for L-valine (mutant enzyme C242S, in 25 mM potassium phosphate buffer at pH 7.8, at 37°C) [Conway 2008]; 741 s-1 for L-glutamate (mutant enzyme C338S, in 25 mM potassium phosphate buffer at pH 7.8, at 37°C) [Conway 2008]; 756 s-1 for L-leucine (mutant enzyme C235S, in 25 mM potassium phosphate buffer at pH 7.8, at 37°C) [Conway 2008]; 779 s-1 for L-isoleucine (mutant enzyme C235S, in 25 mM potassium phosphate buffer at pH 7.8, at 37°C) [Conway 2008]; 803 s-1 for L-leucine (mutant enzyme C293S, in 25 mM potassium phosphate buffer at pH 7.8, at 37°C) [Conway 2008]; 838 s-1 for L-valine (mutant enzyme C235S, in 25 mM potassium phosphate buffer at pH 7.8, at 37°C) [Conway 2008]; 843 s-1 for L-isoleucine (mutant enzyme C293S, in 25 mM potassium phosphate buffer at pH 7.8, at 37°C) [Conway 2008]; 870 s-1 for L-isoleucine (mutant enzyme C242S, in 25 mM potassium phosphate buffer at pH 7.8, at 37°C) [Conway 2008]; 898 s-1 for L-leucine (wild type enzyme, in 25 mM potassium phosphate buffer at pH 7.8, at 37°C) [Conway 2008]; 1035 s-1 for L-glutamate (mutant enzyme C293S, in 25 mM potassium phosphate buffer at pH 7.8, at 37°C) [Conway 2008]; 1075 s-1 for L-glutamate (wild type enzyme, in 25 mM potassium phosphate buffer at pH 7.8, at 37°C) [Conway 2008]; 1075 s-1 for L-isoleucine (wild type enzyme, in 25 mM potassium phosphate buffer at pH 7.8, at 37°C) [Conway 2008]; 1111 s-1 for L-valine (mutant enzyme C293S, in 25 mM potassium phosphate buffer at pH 7.8, at 37°C) [Conway 2008]; 1157 s-1 for L-glutamate (mutant enzyme C235S, in 25 mM potassium phosphate buffer at pH 7.8, at 37°C) [Conway 2008]; 1236 s-1 for L-valine (wild type enzyme, in 25 mM potassium phosphate buffer at pH 7.8, at 37°C) [Conway 2008]; 16 s-1 for glyoxylate (TAT-peptide fusion protein, pH 7.4, 25°C) [Roncador 2013]
kcat in Homo sapiens: 17 s-1 for L-alanine (TAT-peptide fusion protein, pH 7.4, 25°C) [Roncador 2013]; 42 s-1 for glyoxylate (wild-type, pH 7.4, 25°C) [Roncador 2013]; 50 s-1 for L-alanine (wild-type, pH 7.4, 25°C) [Roncador 2013]
kcat/KM in Homo sapiens: 31 mM-1 s-1 for L-glutamate (mutant enzyme C221S, in 25 mM potassium phosphate buffer at pH 7.8, at 37°C) [Conway 2008]; 31 mM-1 s-1 for L-glutamate (mutant enzyme C335S/C338S, in 25 mM potassium phosphate buffer at pH 7.8, at 37°C) [Conway 2008]; 40 mM-1 s-1 for L-glutamate (mutant enzyme C242S, in 25 mM potassium phosphate buffer at pH 7.8, at 37°C) [Conway 2008]; 43 mM-1 s-1 for L-glutamate (mutant enzyme C335S, in 25 mM potassium phosphate buffer at pH 7.8, at 37°C) [Conway 2008]; 62 mM-1 s-1 for L-glutamate (mutant enzyme C338S, in 25 mM potassium phosphate buffer at pH 7.8, at 37°C) [Conway 2008]; 89 mM-1 s-1 for L-valine (mutant enzyme C335S, in 25 mM potassium phosphate buffer at pH 7.8, at 37°C) [Conway 2008]; 103 mM-1 s-1 for L-glutamate (mutant enzyme C293S, in 25 mM potassium phosphate buffer at pH 7.8, at 37°C) [Conway 2008]; 108 mM-1 s-1 for L-glutamate (wild type enzyme, in 25 mM potassium phosphate buffer at pH 7.8, at 37°C) [Conway 2008]; 126 mM-1 s-1 for L-glutamate (mutant enzyme C235S, in 25 mM potassium phosphate buffer at pH 7.8, at 37°C) [Conway 2008]; 132 mM-1 s-1 for L-valine (mutant enzyme C335S/C338S, in 25 mM potassium phosphate buffer at pH 7.8, at 37°C) [Conway 2008]; 201 mM-1 s-1 for L-valine (mutant enzyme C221S, in 25 mM potassium phosphate buffer at pH 7.8, at 37°C) [Conway 2008]; 313 mM-1 s-1 for L-valine (mutant enzyme C242S, in 25 mM potassium phosphate buffer at pH 7.8, at 37°C) [Conway 2008]; 474 mM-1 s-1 for L-leucine (mutant enzyme C335S/C338S, in 25 mM potassium phosphate buffer at pH 7.8, at 37°C) [Conway 2008]; 505 mM-1 s-1 for L-leucine (mutant enzyme C335S, in 25 mM potassium phosphate buffer at pH 7.8, at 37°C) [Conway 2008]; 579 mM-1 s-1 for L-valine (mutant enzyme C293S, in 25 mM potassium phosphate buffer at pH 7.8, at 37°C) [Conway 2008]; 597 mM-1 s-1 for L-valine (mutant enzyme C338S, in 25 mM potassium phosphate buffer at pH 7.8, at 37°C) [Conway 2008]; 618 mM-1 s-1 for L-valine (wild type enzyme, in 25 mM potassium phosphate buffer at pH 7.8, at 37°C) [Conway 2008]; 1059 mM-1 s-1 for L-leucine (mutant enzyme C221S, in 25 mM potassium phosphate buffer at pH 7.8, at 37°C) [Conway 2008]; 1118 mM-1 s-1 for L-isoleucine (mutant enzyme C221S, in 25 mM potassium phosphate buffer at pH 7.8, at 37°C) [Conway 2008]; 1302 mM-1 s-1 for L-leucine (mutant enzyme C242S, in 25 mM potassium phosphate buffer at pH 7.8, at 37°C) [Conway 2008]; 1364 mM-1 s-1 for L-isoleucine (mutant enzyme C335S, in 25 mM potassium phosphate buffer at pH 7.8, at 37°C) [Conway 2008]
kcat/KM in Homo sapiens: 1397 mM-1 s-1 for L-valine (mutant enzyme C235S, in 25 mM potassium phosphate buffer at pH 7.8, at 37°C) [Conway 2008]; 1496 mM-1 s-1 for L-isoleucine (mutant enzyme C335S/C338S, in 25 mM potassium phosphate buffer at pH 7.8, at 37°C) [Conway 2008]; 1652 mM-1 s-1 for L-leucine (mutant enzyme C338S, in 25 mM potassium phosphate buffer at pH 7.8, at 37°C) [Conway 2008]; 2071 mM-1 s-1 for L-isoleucine (mutant enzyme C242S, in 25 mM potassium phosphate buffer at pH 7.8, at 37°C) [Conway 2008]; 2107 mM-1 s-1 for L-isoleucine (mutant enzyme C293S, in 25 mM potassium phosphate buffer at pH 7.8, at 37°C) [Conway 2008]; 2116 mM-1 s-1 for L-isoleucine (mutant enzyme C338S, in 25 mM potassium phosphate buffer at pH 7.8, at 37°C) [Conway 2008]; 2294 mM-1 s-1 for L-leucine (mutant enzyme C293S, in 25 mM potassium phosphate buffer at pH 7.8, at 37°C) [Conway 2008]; 2494 mM-1 s-1 for L-leucine (wild type enzyme, in 25 mM potassium phosphate buffer at pH 7.8, at 37°C) [Conway 2008]; 3151 mM-1 s-1 for L-leucine (mutant enzyme C235S, in 25 mM potassium phosphate buffer at pH 7.8, at 37°C) [Conway 2008]; 3359 mM-1 s-1 for L-isoleucine (wild type enzyme, in 25 mM potassium phosphate buffer at pH 7.8, at 37°C) [Conway 2008]; 3895 mM-1 s-1 for L-isoleucine (mutant enzyme C235S, in 25 mM potassium phosphate buffer at pH 7.8, at 37°C) [Conway 2008]
Specific activity in Homo sapiens: 85 µmol/min/mg (recombinant cytosolic enzyme) [Conway 2000]; 125 µmol/min/mg (recombinant mitochondrial enzyme) [Conway 2000]
Function in Homo sapiens: malfunction (mutation of the redox sensor (Cys315) results in a significant loss of activity, with no loss of activity reported on the mutation of the resolving cysteine (Cys318), which allows the reversible formation of a disulfide bond between Cys315 and Cys318) [Herbert 2020]; active site structure [Herbert 2020]; physiological function (human branched-chain aminotransferase (hBCAT) catalyzes the transamination of the branched-chain amino acids leucine, valine and isoleucine and 2-oxoglutarate to their respective 2-oxo acids and glutamate. hBCAT activity is regulated by a CXXC center located approx. 10 A from the active site. This redox-active center facilitates recycling between the reduced and oxidized states, representing hBCAT in its active and inactive forms, respectively. The structure reveals the modified CXXC center in a conformation similar to that in the oxidized wild type, supporting the notion that its regulatory mechanism depends on switching the Cys315 side chain between active and inactive conformations. The enzyme plays a significant role in amino-acid metabolism and whole-body nitrogen shuttling, in particular with respect to the de novo synthesis of the neurotransmitter glutamate in the brain) [Herbert 2020]; malfunction (with respect to BCATc, single point mutations of all six detectable thiols show that those in the CXXC motif, C335 and C338, have the most impact on BCAT activity. Steady state kinetics show that mutation of the thiol at position C335 had the largest effect relative to all other single point mutations. For all amino acid substrates there is a significant decrease in kcat/Km values. The other non-CXXC cysteine mutants show differential effects on turnover, with the most significant observed for C221S. When the thiol at position C338 is substituted an increase in peroxide sensitivity is observed, indicating that C335 is the redox sensor) [Conway 2020]; metabolism (the enzyme is part of the branched-chain amino acids metabolism, redox regulation of BCAT, detailed overview. Redox regulation of BCATm is important for substrate channelling. For association to occur, BCATm needs to be in its reduced-PLP form and both proteins in their open structure. In the PLP-form, binding of BCATm to E1 increases the kinetic rate of decarboxylation of the BCKAs, whereas no binding occurs when BCATm is in the PMP form) [Conway 2020]; metabolism (the enzyme is part of the branched-chain amino acids metabolism, redox regulation of BCAT, residue C335 is the redox sensor, detailed overview. Like whole body transamination, neurotransmitter synthesis can be finely regulated through dietary BCAAs. S-glutathionylation of BCATc is a mechanism to preserve BCAT integrity under cellular stress) [Conway 2020]
Function in Homo sapiens: the redox active CXXC motif is unique to the branched-chain aminotransferase (BCAT) proteins, the CXXC motif is at the heart of the catalytic center and functions through thiol disulfide exchange. Importance of the CXXC motif in regulating BCAT activity under hypoxic conditions, a characteristic of tumours. The key active-site residues involved in substrate and PLP binding are identical between isoforms, with the exception of one residue (Val336 in BCATc is Gln in BCATm), which does not explain the catalytic or regulatory differences presented for the BCAT proteins. BCATs contain a redox active CXXC center, analysis of the functional role [Conway 2020]; the redox active CXXC motif is unique to the branched-chain aminotransferase (BCAT) proteins. The CXXC motif is at the heart of the catalytic center and functions through thiol disulfide exchange. Importance of the CXXC motif in regulating BCAT activity under hypoxic conditions, a characteristic of tumours. The key active-site residues involved in substrate and PLP binding are identical between isoforms, with the exception of one residue (Val336 in BCATc is Gln in BCATm), which does not explain the catalytic or regulatory differences presented for the BCAT proteins. BCATs contain a redox active CXXC center, analysis of the functional role [Conway 2020]; physiological function (the BCAT proteins have been assigned an additional thiol oxidoreductase activity that can accelerate the refolding of proteins, in particular when S-glutathionylated, supporting a chaperone role for BCAT in protein folding. Interplay of the redox regulation of BCAT with important cell signalling mechanisms. The two isozymes BCAT1 and 2 have similar substrate specificities, but their regulation, tissue specific expression and compartmentation together with their response to different redox environments point to alternate functions for these proteins. The mitochondrial form is responsible for the majority of transamination in the body due to its ubiquitous expression in almost every tissue excluding the liver. High levels of BCAAs may exacerbate the generation of sorbitol accumulation. Moreover, increased levels of BCAAs have also been shown to reduce fatty acid oxidation in muscles, leading to the accumulation of acylcarnitines and insulin resistance. The metabolic imbalances include a role of BCATm and its regulation through changes in the redox environment. BCAT enhances the overall PDI activity and increases the rate of refolding. BCATm may be a chaperone for PDI operating through a thiol disulfide exchange mechanism or independently as an oxidoreductase regulated through the redox environment. BCATm may operate in a neuroprotective capacity, as an auxiliary mechanism to the endothelial system to support glutamate efflux. The redox state of BCAT signals differential phosphorylation by protein kinase C regulating the trafficking of cellular pools of BCAT) [Conway 2020]
Function in Homo sapiens: physiological function (the BCAT proteins have been assigned an additional thiol oxidoreductase activity that can accelerate the refolding of proteins, in particular when S-glutathionylated, supporting a chaperone role for BCAT in protein folding. Interplay of the redox regulation of BCAT with important cell signalling mechanisms. The two isozymes BCAT1 and 2 have similar substrate specificity, but their regulation, tissue specific expression and compartmentation together with their response to different redox environments point to alternate functions for these proteins. In human brain, BCATc is solely expressed in glutamatergic and GABAergic neurons in all brain regions examined. In the hippocampal and temporal region of the brain, intense staining of BCATc is reported in the neuronal cell bodies indicating that the role of BCATc is to contribute to the glutamate pool rather than excitation. A role in neurotransmitter release during excitation is also proposed as BCATc is localised along the axons. Roles of isozyme BCAT1 in cancer, detailed overview) [Conway 2020]; malfunction (knockdown of BCAT1 represses the growth rate and colony formation capacity of breast cancer cells, opposing results are observed when BCAT1 is overexpressed. BCAT1 can promote mitochondrial biogenesis, ATP production and repress mitochondrial ROS in breast cancer cells by regulating the expression of related genes. BCAA catabolism is activated in human breast cancer, and abolishment of BCAA catabolism by knocking down BCAT1 inhibits breast cancer cell growth by repressing mTOR-mediated mitochondrial biogenesis and function. BCAT1 overexpression is unable to affect the mRNA levels of the genes involved in mitochondrial biogenesis (PGC1alpha, NRF-1, Tfam, and beta-F1-ATPase) and oxidative stress (SOD1, SOD2, catalase, and Gpx1)) [Zhang 2017]; metabolism (levels of branched-chain amino acids (BCAAs: leucine, isoleucine, and valine) are significantly upregulated in the serum of patients with breast cancer compared with healthy donors. Also the mRNA levels of BCAT1, BCAT2, mitochondrial targeted 2C-type serine/threonine protein phosphatase (PP2Cm), branched chain keto acid dehydrogenase E1, alpha polypeptide (BCKDHA), BCKDHB, and enoyl-CoA hydratase, short chain 1 (ECHS1) are increased in human breast cancer tissues compared with matched adjacent normal tissues) [Zhang 2017]; physiological function (branched-chain amino acids (BCAAs) are important nutrient signals that have direct and indirect effects. BCAA catabolism is a conserved regulator of physiological aging and participates in diverse physiological and pathological processes, including carcinoma development. BCAA catabolism is involved in human breast cancer. The plasma and tissue levels of BCAAs are increased in breast cancer, which is accompanied by the elevated expression of the catabolic enzymes, including branched-chain amino acid transaminase 1 (BCAT1). BCAT1 promotes the growth of breast cancer cells through improving mTOR-mediated mitochondrial biogenesis and function. BCAT1 activates the mTOR, but not AMPK or SIRT1, signaling to promote mitochondrial biogenesis and function, and subsequently facilitates growth and colony formation of breast cancer cells. BCAA catabolism is activated in human breast cancer. Isozyme BCAT1 promotes growth and colony formation of breast cancer cells) [Zhang 2017]
Function in Homo sapiens: in silico structural homology modeling reveals that the Lys59 side-chain of BCAT2 may repulse the Arg186 in the variant protein (PDB ID 5MPR), leading to destabilization of the protein dimer and altered enzyme kinetics [Anderson 2017]; physiological function (human mitochondrial branched-chain amino acid aminotransferase 2 is a putative factor of resistance of glioblastoma to standard-of-care-treatments. The enzyme generates glutamate, which is neurotoxic) [Anderson 2017]
Localisation in Homo sapiens: cytosol [Schadewaldt 1995, Hutson 1998, Conway 2000, Cooper 2002, Cooper 2003, Goto 2005, Hu 2006, Brosnan 2006, Conway 2008, Caballero 2009, Coles 2012, Hull 2012, Conway 2020]; mitochondrion [Schadewaldt 1995, Hutson 1998, Conway 2000, Schadewaldt 2000, Lin 2001, Yennawar 2001, Cooper 2002, Conway 2003, Cooper 2003, Goto 2005, Yennawar 2006, Brosnan 2006, Hutson 2009, Coles 2012, Hull 2012, Herbert 2020, Conway 2020, Zhang 2017, Anderson 2017, Borthwick 2016]; nucleus (recombinant enzyme, expressed in transfected cells) [Lin 2001]
Source tissue in Homo sapiens: pancreas [Kido 1988, Conway 2020]; fibroblast [Schadewaldt 1995, Schadewaldt 2000]; skin [Schadewaldt 1995, Schadewaldt 2000]; brain [Hu 2006, Hutson 2009, Hull 2012, Herbert 2020, Conway 2020]; glial cell (cytosolic enzyme form) [Brosnan 2006]; neuron (mitochondrial enzyme form) [Brosnan 2006]; central nervous system [Coles 2012]; neuron [Hull 2012]; vascular endothelial cell [Hull 2012]; lymphoblastoid cell line (cell lines derived from Diamond-Blackfan anemia patients) [Pereboom 2014]; HeLa cell [Wang 2015]; brain (in human brain, BCATc is solely expressed in glutamatergic and GABAergic neurons in all brain regions examined. In the hippocampal and temporal region of the brain, intense staining of BCATc is reported in the neuronal cell bodies indicating that the role of BCATc is to contribute to the glutamate pool rather than excitation. A role in neurotransmitter release during excitation is also proposed as BCATc is localised along the axons. Isozyme BCAT1 reguation in the brain, overview) [Conway 2020]; breast cancer cell (BCATc and BCATm are increased in breast cancer) [Conway 2020]; carcinoma cell (BCAT1 has been extensively reported in malignancies including gliomas, ovarian, colorectal, gastric cancer, nasoparyngeal carcinomas, breast cancer, and chronic myeloid leukemia (CML)) [Conway 2020]; glioma cell [Conway 2020]; hippocampus [Conway 2020]; kidney [Conway 2020]; liver [Conway 2020]; lymphocyte [Conway 2020]; macrophage [Conway 2020]; highest expression of BCATm reported is in the pancreas followed by muscle, brain, and kidney in descending order. Skeletal muscle is a major site for BCAA metabolism, facilitated by BCATm [Conway 2020]; the cytosolic form (BCATc) is largely brain specific with expression reported also in the peripheral nervous system, placenta, testis and ovaries. Activated lymphocytes and macrophages also show expression of BCATc. BCAT1 is highly expressed early in embryogenesis and in c-myc-based tumours. Although BCATc is highly expressed in tumours, normally it shows cell specific expression particular to glutamatergic and GABAergic neurons [Conway 2020]; muscle [Conway 2020]; neuron (neuronal cell body) [Conway 2020]; ovary [Conway 2020]; peripheral nervous system [Conway 2020]; placenta [Conway 2020]; skeletal muscle [Conway 2020]; testis [Conway 2020]; breast cancer cell [Zhang 2017]; MCF-7 cell [Zhang 2017]; T-47D cell [Zhang 2017]; glioblastoma cell [Anderson 2017]
Post-translational modification in Homo sapiens: the enzyme is subject to posttranslational modification by reactive oxygen and nitrogen species [Conway 2020]; S-nitrosylation (of the BCAT proteins at the CXXC redox-active motif) [Conway 2020]; side-chain modification (S-glutathionylation of the BCAT proteins at the CXXC redox-active motif) [Conway 2020]; side-chain modification (S-glutathionylation of the BCAT proteins at the CXXC redox-active motif. Dimerization of BCATc occurs concurrently with GSNO-mediated S-glutathionylation, which is abolished when substituted with the double mutant C335S/C338S. S-glutathionylation of BCATc increases as the environment became more oxidizing. S-glutathionylation of BCATc is a mechanism to preserve BCAT integrity under cellular stress) [Conway 2020]
Variants in Homo sapiens: C315A (contains changes in the structure of the beta-turn preceding the CXXC motif when compared with wild type protein, the oxidized mutant enzyme shows limited activity) [Yennawar 2006]; C315A/C318A (contains changes in the structure of the beta-turn preceding the CXXC motif when compared with wild type protein, the oxidized mutant enzyme shows limited activity) [Yennawar 2006]; C318A (contains changes in the structure of the beta-turn preceding the CXXC motif when compared with wild type protein, the oxidized mutant enzyme shows limited activity) [Yennawar 2006]; C221S (the mutant shows strongly decreased kcat values compared to the wild type enzyme) [Conway 2008]; C235S (the mutant enzyme exhibits kcat values that are within 20-30% of wild type BCATc values, but also have lower Km values, hence higher calculated kcat/Km values than those of the wild type enzyme) [Conway 2008]; C242S (the mutant shows strongly decreased kcat values compared to the wild type enzyme) [Conway 2008]; C293S (the C293S mutant and wild type BCATc have similar kinetic constants with L-valine, L-leucine, and L-glutamate) [Conway 2008]; C335S (for all amino acid substrates, there is a significant decrease (70% to 80%) in kcat with the C335S mutant, the Km value for glutamate with the C335S mutant enzyme is approximately 3fold lower than that observed with wild type enzyme) [Conway 2008]; C335S/C3388S (the mutant shows kcat values that are similar to values observed with the single C335 mutant enzymes, Km values are largely unchanged compared to those of wild type BCATc, kcat/Km values are significantly lower than wild type values) [Conway 2008]; C338S (the mutant enzyme exhibits kcat values for the BCAAs that were 50% lower than that observed with wild type enzyme. With the exception of L-glutamate, where the Km value is not changed and L-valine, where the Km value is 50% lower than the value for wild type BCATc, Km values for L-isoleucine and L-leucine are largely unaffected for the C338S mutant) [Conway 2008]; E264K (heterogeneous BCAT2 gene mutation, in combination heterogeneous BCAT2 gene mutation R170Q, found in a 25-year-old patient presenting with headache complaints and mild memory impairment for about six years) [Wang 2015]; R170Q (heterogeneous BCAT2 gene mutation, in combination heterogeneous BCAT2 gene mutation E264K, found in a 25-year-old patient presenting with headache complaints and mild memory impairment for about six years) [Wang 2015]; C315A (site-directed mutagenesis, mutation of the redox sensor (Cys315) results in a significant loss of activity compared to wild-type) [Herbert 2020]
Variants in Homo sapiens: C318A (site-directed mutagenesis, the mutant shows unaltered activity compared to wild-type, structure analysis) [Herbert 2020]; C318A/C315CSD (the overall structure of the C318A/C315CSD variant overlays very well with that of the C318A mutant and the oxidized form of wild-type hBCATm, with a few exceptions in the interdomain loop (residues 171-181) and the N-terminal loop (residues 15-32)) [Herbert 2020]; C315A (analysis of the PLP-bound mutant enzyme crystal structure, ODB ID 2HG8) [Conway 2020]; C335S/C338S (dimerization of BCATc occurs concurrently with GSNO-mediated S-glutathionylation, which is abolished when substituted with the double mutant C335S/C338S) [Conway 2020]; isozyme BCAT1 knockdown represses the growth rate of MCF-7 and T47D cells since day 2. mitochondrial BCAT1 knockdown reduces mitochondrial DNA content, whereas BCAT1 overexpression increases mitochondrial DNA content in MCF-7 and T47D cells. BCAT1 knockdown represses mTOR signaling, and BCAT1 overexpression activates mTOR signaling [Zhang 2017]; T186R (site-directed mutagenesis, structure determination and comparison with wild-type enzyme) [Anderson 2017]
Subunits in Homo sapiens: dimer [Kido 1988]; dimer (homodimer) [Yennawar 2001]; dimer (2 * 43400, recombinant BCATc, homodimer) [Cooper 2003]; dimer (2 * 41730, recombinant BCATm, homodimer) [Cooper 2003]; homodimer [Coles 2012, Herbert 2020, Borthwick 2016]; homodimer (2 * 41730, sequence calculation) [Conway 2020]; homodimer (2* 42800, about, sequence calculation) [Conway 2020]; BCATm has an interdomain loop. Each monomer of BCATm is composed of a small (residues 1-175) and a large domain (residues 176-365) with an interdomain loop. At the dimer interface two PLP cofactors reside [Conway 2020]; the BCATc polypeptide consists of a small (residues 1-188) and large domain (residues 202-C-terminus), connected by an interdomain loop (residues 189-201). Three-dimensional enzyme structure complexed with gabapentin in the oxidised and reduced state [Conway 2020]; x * 45000, SDS-PAGE [Anderson 2017]; homodimer (2 * 41350, recombinant mutant T186R enzyme, mass spectrometry) [Anderson 2017]
Molecular weight in Homo sapiens: 80000 Da (isoenzyme I, gel filtration) [Kido 1988]; 90000 Da (isoenzyme III, gel filtration) [Kido 1988]; 41730 Da (2 * 41730, recombinant BCATm, homodimer) [Cooper 2003]; 43400 Da (2 * 43400, recombinant BCATc, homodimer) [Cooper 2003]
pH optimum in Homo sapiens: 8 (isoenzyme III) [Kido 1988]; 9 (isoenzyme I) [Kido 1988]; 8.3 [Schadewaldt 1995]; 7.5 (assay at) [Anderson 2017]
pH range in Homo sapiens: 6.5-10 [Schadewaldt 1995]
Temperature optimum in Homo sapiens: 20 °C (assay at) [Anderson 2017]
Thermal stability in Homo sapiens: 65 °C (not inactivated by heating for 10 min) [Kido 1988]
Stability in Homo sapiens: 2-mercaptoethanol protects against inactivation by sulfhydryl reagents [Kido 1988]; on the basis of 5,5'-dithiobis(2-nitrobenzoic acid) titration of wild type BCATc, labeling of 6 thiol groups results in a loss of 60-70% of BCAT activity compared to that of the control enzyme incubated without 5,5'-dithiobis(2-nitrobenzoic acid) and assayed without dithiothreitol [Conway 2008]
Oxidation stability in Homo sapiens: the activity of oxidized BCAT with 0.5 mM hydrogen peroxide for 2 h at 25°C shows 99.5% inhibition [Yennawar 2006]; BCATm is more susceptible to ROS, whereas modification of BCATc by RNS results in S-nitrosylation and S-glutathionylation [Conway 2020]
Crystal structure in Homo sapiens: BCATm, orthorhombic space group P2(1)2(1)2(1), monoclinic P2(1), trigonal P3(2) [Yennawar 2001]; cytosolic isoform in complex with gabapentin or 4-methylvalerate, mitochondrial isoform in complex with gabapentin [Goto 2005]; hanging drop vapour diffusion method using 22-30% polyethlylene glycol 1500, 100 mM HEPES (pH 6.9-7.2), and 20 mM dithiothreitol [Yennawar 2006]; purified recombinant enzyme mutant C318A, hanging drop vapor diffusion method, mixing of 0.001 ml of 5 mg/ml protein in potassium phosphate, pH 7.5, with 0.001 ml of reservoir solution containing 200 mM magnesium acetate tetrahydrate, 100 mM sodium cacodylate trihydrate, pH 6.5, and 20% w/v PEG 8000, and equilibration against 0.5 ml of reservoir solution, 20°C, for oxidation of the C318A mutant, the protein crystals obtained are incubated in crystallization buffer with the addition of 1% hydrogen peroxide before applying the cryoprotectant, X-ray diffraction structure determination and analysis at 3.25 A resolution [Herbert 2020]; crystal structure analyses, PDB IDs 1KTA, 1KT8, and 2HG8 [Conway 2020]; purified recombinant detagged enzyme, mixing of 9.3 mg/ml protein in 25 mM HEPES, pH 7.5, 25 mM NaCl, 20 mM EDTA, 2.5% glycerol, and 20 mM DTT, is mixed with reservoir solution conataining 0.2 M NaF, 0.1 M Bis-Tris propane, pH 6.5, 20% w/v PEG 3350, and 10 mM DTT, a few days at 20°C, X-ray diffraction structure determination and analysis at 1.6 A, molecular replacement using the human BCAT2 BCAT2 inhibitor bound structure as a model (PDB ID 5CR5), model building [Anderson 2017]; 7.6 mg/ml purified protein in 25 mM HEPES, pH 7.5, 25 mM NaCl, 20 mM DTT, 20 mM EDTA, 2.5% glycerol, hanging drop vapor diffusion method at 20°C with microseeding in a protein to microseed solution of drop ratio of 1:1, soaking of crystals in reservoir solution containing 10-20 mM DTT and inhibitors, X-ray diffraction structure determination and analysis [Borthwick 2016]
Cloning in Homo sapiens: vector pET-28a, overexpression of recombinant BCATm and BCATc in Escherichia coli [Conway 2000]; isoform of BCATm, cloned using a yeast two-hybrid system, expressed in transfected monkey kidney CV1 cells [Lin 2001]; recombinant BCATm and BCATc [Cooper 2003]; expressed in Escherichia coli BL21 (DE3) cells [Yennawar 2006]; His-tagged protein expressed in Escherichia coli BL21-DE3 [Coles 2012]; recombinant expression of N-terminally His-tagged wild-type and mutant enzymes in Escherichia coli strain BL21(DE3) [Herbert 2020]; gene BCAT1, located at 12p12.1, the BCAT1 gene is a target for c-myc [Conway 2020]; gene BCAT2, located at 19q13.33 [Conway 2020]; gene BCAT2, the BCAT2 protein is fused to an N-terminal His-tag for affinity purification, followed by a tobacco etch virus (TEV) protease cleavage site for tag removal, recombinant expression of His-tagged enzyme [Anderson 2017]; gene BCAT, isozyme BCATm (residues 28-392) deleted of the N-terminal mitochondria signal peptide (residues 1-27) is cloned into kanamycin resistant pET28a with an N-terminal 6-His-thrombin cleavage site and transformed into Escherichia coli strain BL21Star (DE3) [Borthwick 2016]
Purification in Homo sapiens: recombinant Bcatm and BCATc, expressed in E. coli [Conway 2000, Cooper 2002]; Ni-NTA acid resin column chromatography [Yennawar 2006]; Ni-NTA resin column chromatography and Mono-Q HR 5/5 column chromatography [Conway 2008]; immobilized metal ion affinity chromatography (Ni2+), anion-exchange chromatography (removal of the His-tag after cleavage) [Coles 2012]; recombinant His-tagged wild-type and mutant enzymes from Escherichia coli strain BL21(DE3) by nickel affinity chromatography, anion exchange chromatography, and dialysis [Herbert 2020]; recombinant N-terminally His-tagged BCAT2 by nickel affinity chromatography, tag cleavage by TEV protease, followed by gel filtration and ultrafiltration [Anderson 2017]; recombinant His-tagged isozyme BCATm (residues 28-392) from Escherichia coli strain BL21Star (DE3) by nickel affinity chromatography, ultrafiltration, and gel filtration, followed by tag cleavage through thrombin, hydrophic interaction chromatography, and dialysis [Borthwick 2016]

References:
[Kido 1988] Kido, R. Pancreatic branched-chain-amino-acid aminotransferase (1988), Methods Enzymol., 166, 275-281.
[Schadewaldt 1995] Schadewaldt, P.; Wendel, U.; Hammen, H.W. Human branched-chain L-amino acid aminotransferase: activity and subcellular localization in cultured skin fibroblasts (1995), Amino Acids, 9, 147-160.
[Hutson 1998] Hutson, S.M.; Berkich, D.; Drown, P.; Xu, B.; Aschner, M.; LaNoue, K.F. Role of branched-chain aminotransferase isoenzymes and gabapentin in neurotransmitter metabolism (1998), J. Neurochem., 71, 863-874.
[Conway 2000] Conway, M.E.; Hutson, S.M. Mammalian branched-chain aminotransferases (2000), Methods Enzymol., 324, 355-365.
[Schadewaldt 2000] Schadewaldt, P. Determination of branched-chain L-amino-acid aminotransferase activity (2000), Methods Enzymol., 324, 23-32.
[Lin 2001] Lin, H.M.; Kaneshige, M.; Zhao, L.; Zhang, X.; Hanover, J.A.; Cheng, S.Y. An isoform of branched-chain aminotransferase is a novel co-repressor for thyroid hormone nuclear receptors (2001), J. Biol. Chem., 276, 48196-48205.
[Yennawar 2001] Yennawar, N.; Dunbar, J.; Conway, M.; Hutson, S.; Farber, G. The structure of human mitochondrial branched-chain aminotransferase (2001), Acta Crystallogr. Sect. D, 57, 506-515.
[Cooper 2002] Cooper, A.J.; Conway, M.; Hutson, S.M. A continuous 96-well plate spectrophotometric assay for branched-chain amino acid aminotransferases (2002), Anal. Biochem., 308, 100-105.
[Conway 2003] Conway, M.E.; Yennawar, N.; Wallin, R.; Poole, L.B.; Hutson, S.M. Human mitochondrial branched chain aminotransferase: structural basis for substrate specificity and role of redox active cysteines (2003), Biochim. Biophys. Acta, 1647, 61-65.
[Cooper 2003] Cooper, A.J.; Bruschi, S.A.; Conway, M.; Hutson, S.M. Human mitochondrial and cytosolic branched-chain aminotransferases are cysteine S-conjugate beta-lyases, but turnover leads to inactivation (2003), Biochem. Pharmacol., 65, 181-192.
[Goto 2005] Goto, M.; Miyahara, I.; Hirotsu, K.; Conway, M.; Yennawar, N.; Islam, M.M.; Hutson, S.M. Structural determinants for branched-chain aminotransferase isozyme-specific inhibition by the anticonvulsant drug gabapentin (2005), J. Biol. Chem., 280, 37246-37256.
[Hu 2006] Hu, L.Y.; Boxer, P.A.; Kesten, S.R.; Lei, H.J.; Wustrow, D.J.; Moreland, D.W.; Zhang, L.; Ahn, K.; Ryder, T.R.; Liu, X.; Rubin, J.R.; Fahnoe, K.; Carroll, R.T.; Dutta, S.; Fahnoe, D.C.; Probert, A.W.; Roof, R.L.; Rafferty, M.F.; Kostlan, C.R.; Scholten, J.D.; Hood, M.; Ren, X.D.; Schielke, G.P.; Su, T.Z.; Taylor, C.P.; Mi, M.i.s. The design and synthesis of human branched-chain amino acid aminotransferase inhibitors for treatment of neurodegenerative diseases (2006), Bioorg. Med. Chem. Lett., 16, 2337-2340.
[Yennawar 2006] Yennawar, N.H.; Islam, M.M.; Conway, M.; Wallin, R.; Hutson, S.M. Human mitochondrial branched chain aminotransferase isozyme: structural role of the CXXC center in catalysis (2006), J. Biol. Chem., 281, 39660-39671.
[Brosnan 2006] Brosnan, J.T.; Brosnan, M.E. Branched-chain amino acids: enzyme and substrate regulation (2006), J. Nutr., 136, 207S-211S.
[Conway 2008] Conway, M.E.; Coles, S.J.; Islam, M.M.; Hutson, S.M. Regulatory control of human cytosolic branched-chain aminotransferase by oxidation and S-glutathionylation and its interactions with redox sensitive neuronal proteins (2008), Biochemistry, 47, 5465-5479.
[Hutson 2009] Hutson, S.M.; Poole, L.B.; Coles, S.; Conway, M.E. Redox regulation and trapping sulfenic acid in the peroxide-sensitive human mitochondrial branched chain aminotransferase (2009), Methods Mol. Biol., 476, 135-148.
[Caballero 2009] Caballero, J.; Vergara-Jaque, A.; Fernandez, M.; Coll, D. Docking and quantitative structure-activity relationship studies for sulfonyl hydrazides as inhibitors of cytosolic human branched-chain amino acid aminotransferase (2009), Mol. Divers., 13, 493-500.
[Coles 2012] Coles, S.J.; Hancock, J.T.; Conway, M.E. Differential redox potential between the human cytosolic and mitochondrial branched-chain aminotransferase (2012), Acta Biochim. Biophys. Sin. (Shanghai), 44, 172-176.
[Hull 2012] Hull, J.; Hindy, M.E.; Kehoe, P.G.; Chalmers, K.; Love, S.; Conway, M.E. Distribution of the branched chain aminotransferase proteins in the human brain and their role in glutamate regulation (2012), J. Neurochem., 123, 997-1009.
[Pereboom 2014] Pereboom, T.; Bondt, A.; Pallaki, P.; Klasson, T.; Goos, Y.; Essers, P.; Groot Koerkamp, M.; Gazda, H.; Holstege, F.; Costa, L.; MacInnes, A. Translation of branched-chain aminotransferase-1 transcripts is impaired in cells haploinsufficient for ribosomal protein genes (2014), Exp. Hematol., 42, 394-403.
[Roncador 2013] Roncador, A.; Oppici, E.; Montioli, R.; Maset, F.; Cellini, B. TAT-Mediated delivery of human alanine:glyoxylate aminotransferase in a cellular model of primary hyperoxaluria type I (2013), Int. J. Pept. Res. Ther., 19, 175-184.
[Wang 2015] Wang, X.L.; Li, C.J.; Xing, Y.; Yang, Y.H.; Jia, J.P. Hypervalinemia and hyperleucine-isoleucinemia caused by mutations in the branched-chain-amino-acid aminotransferase gene (2015), J. Inherit. Metab. Dis., 38, 855-861.
[Herbert 2020] Herbert, D.; Gibbs, S.; Riddick, A.; Conway, M.; Dong, M. Crystal structure of an oxidized mutant of human mitochondrial branched-chain aminotransferase (2020), Acta Crystallogr. Sect. F, 76, 14-19 .
[Conway 2020] Conway, M.E. Emerging moonlighting functions of the branched-chain aminotransferase proteins (2020), Antioxid. Redox Signal., 34, 1048-1067.
[Zhang 2017] Zhang, L.; Han, J. Branched-chain amino acid transaminase 1 (BCAT1) promotes the growth of breast cancer cells through improving mTOR-mediated mitochondrial biogenesis and function (2017), Biochem. Biophys. Res. Commun., 486, 224-231 .
[Anderson 2017] Anderson, L.C.; Hakansson, M.; Walse, B.; Nilsson, C.L. Intact protein analysis at 21 tesla and X-ray crystallography define structural differences in single amino acid variants of human mitochondrial branched-chain amino acid aminotransferase 2 (BCAT2) (2017), J. Am. Soc. Mass Spectrom., 28, 1796-1804 .
[Borthwick 2016] Borthwick, J.A.; Ancellin, N.; Bertrand, S.M.; Bingham, R.P.; Carter, P.S.; Chung, C.W.; Churcher, I.; Dodic, N.; Fournier, C.; Francis, P.L.; Hobbs, A.; Jamieson, C.; Pickett, S.D.; Smith, S.E.; Somers, D.O.; Spitzfaden, C.; Suckling, C.J.; Young, R.J. Structurally diverse mitochondrial branched chain aminotransferase (BCATm) leads with varying binding modes identified by fragment screening (2016), J. Med. Chem., 59, 2452-2467 .